EC 3.5.1.41: chitin deacetylase (BRENDA) (part 5 of 5)
Reaction: chitin + H2O = chitosan + acetate

Yu, R.; Liu, W.; Li, D.; Zhao, X.; Ding, G.; Zhang, M.; Ma, E.; Zhu, K.; Li, S.; Moussian, B.; Zhang, J. Helicoidal organization of chitin in the cuticle of the migratory locust requires the function of the chitin deacetylase2 enzyme (LmCDA2) (2016), J. Biol. Chem., 291, 24352-24363 .
Organisms: Locusta migratoria
Protein: A0A2R2PTF2, A0A2R2PTF4
Function: malfunction (LmCDA2-deficient cuticle is less compact suggesting that LmCDA2 is needed for chitin packaging. Animals with reduced LmCDA2 activity die at molting, underlining that correct chitin organization is essential for survival); physiological function (LmCDA2-mediated chitin deacetylation at the beginning of chitin production is a decisive reaction that triggers helicoidal arrangement of subsequently assembled chitin-protein microfibrils. In the body cuticle of nymphs of the migratory locust Locusta migratoria, helicoidal chitin organization is changed to an organization with unidirectional microfibril orientation. The enzyme is involved in cuticle organization. LmCDA2 is needed for tracheal cuticle formation and feeding, and LmCDA2 is required for locust molting and development)
Localisation: extracellular (enzyme LmCDA2 localizes only to the initially produced chitin microfibrils that constitute the apical site of the chitin stack)
Source tissue: foregut; both isozymes LmCDA2a and LmCDA2b have the highest expression levels in the foregut, while their expression is low in the other tissues tested. Stage-dependent expression pattern of LmCDA2, mRNA expression levels in the integument at days 1-7 of fifth-instar nymphs are monitored by quantitative RT-PCR expression analysis
Variants: LmCDA2 expression is knocked down by RNA interference (RNAi), injection of dsRNA against LmCDA2 into 2-day-old fifth instar nymphs. The dsLmCDA2-injected nymphs fail to shed the old cuticle and are trapped within the exuviae until they died. Their mortality is 80%
Cloning: gene CDA2a, two splicing variants a and b exist, sequence comparisons, gene structure analysis, and phylogenetic analysis and tree, recombinant expression in Escherichia coli; gene CDA2b, two splicing variants a and b exist, sequence comparisons, gene structure analysis, and phylogenetic analysis and tree, recombinant expression in Escherichia coli
Names used: CDA2; chitin deacetylase2; LmCDA2; LmCDA2a; LmCDA2b

Aspras, I.; Jaworska, M.M.; Gorak, A. Kinetics of chitin deacetylase activation by the ionic liquid [Bmim][Br] (2017), J. Biotechnol., 251, 94-98 .
Organisms: Absidia orchidis vel coerulea, Absidia orchidis vel coerulea NCAIM F00642
Substrates and products: chitosan + H2O -> ? [Absidia orchidis vel coerulea, Absidia orchidis vel coerulea NCAIM F00642]; chitin deacetylase (ChD) is the only known enzyme that catalyzes the deacetylation of the N-acetyl-D-glucosamine units (D-GlcNAc) in chitin or chitosan, releasing D-glucosamine (D-GlcN) and acetic acid (AcOH) [Absidia orchidis vel coerulea, Absidia orchidis vel coerulea NCAIM F00642]
Activators (+): butyl-3-methylimidazolium bromide (the ionic liquid [Bmim][Br] enhances the activity of chitin deacetylase to up to 160% from the basal chitin deacetylase activity. [Bmim][Br] is a non-essential activator (acting via a non-essential mechanism). Kinetics, overview. The enzyme is activated by a low concentration, but is slightly inhibited by larger amount of [Bmim][Br]) [Absidia orchidis vel coerulea]
Inhibitors (-): butyl-3-methylimidazolium bromide (the ionic liquid [Bmim][Br] enhances the activity of chitin deacetylase to up to 160% from the basal chitin deacetylase activity. [Bmim][Br] is a non-essential activator (acting via a non-essential mechanism). Kinetics, overview. The enzyme is activated by a low concentration, but is slightly inhibited by larger amount of [Bmim][Br]) [Absidia orchidis vel coerulea]
KM: Michaelis-Menten reaction kinetics, overview [Absidia orchidis vel coerulea]
Function: chitin deacetylase is the only known enzyme that can deacetylate the N-acetyl-D-glucosamine units in chitin and chitosan to D-glucosamine [Absidia orchidis vel coerulea]
Localisation: extracellular (the enzyme is secreted) [Absidia orchidis vel coerulea]
pH optimum: 4 [Absidia orchidis vel coerulea]
Temperature optimum: 45 °C [Absidia orchidis vel coerulea]
Names used: CHD [Absidia orchidis vel coerulea]

Liu, L.; Qu, M.; Liu, T.; Chen, Q.; Guo, X.; Yang, J.; Yang, Q. Biochemical characterization of three midgut chitin deacetylases of the Lepidopteran insect Bombyx mori (2019), J. Insect Physiol., 113, 42-48 .
Organisms: Bombyx mori
Protein: CDA8 (H9JW43), CDA7 (H9JW44), H9JW45
Natural substrates and products: colloidal chitin + H2O -> ?; peritrophic matrix chitin + H2O -> ?
Substrates and products: no activity with peritrophic matrix chitin by isozyme BmCDA6
Specific activity: enzymatic activity as micromol acetate/min/micromol of protein; 0.061 µmol/min/mg (substrate peritrophic matrix chitin, isozyme BmCDA8, pH 7.4, 30°C); 0.078 µmol/min/mg (substrate colloidal chitin, isozyme BmCDA6, pH 7.4, 30°C); 0.207 µmol/min/mg (substrate colloidal chitin, isozyme BmCDA8, pH 7.4, 30°C); 0.284 µmol/min/mg (substrate peritrophic matrix chitin, isozyme BmCDA7, pH 7.4, 30°C); 0.393 µmol/min/mg (substrate colloidal chitin, isozyme BmCDA7, pH 7.4, 30°C)
Source tissue: midgut
Subunits: x * 41400, about, isozyme BmCDA7 , sequence calculation; x * 41500, about, isozyme BmCDA8 , sequence calculation; x * 41700, about, isozyme BmCDA6, sequence calculation
pH optimum: 7.4 (assay at)
Temperature optimum: 30 °C (assay at)
pI: 5.13 (sequence calculation); 5.21 (sequence calculation); 5.71 (sequence calculation)
Cloning: CDA6 isozyme DNA and amino acid sequence determination and analysis, sequence comparisons and phylogenetic analysis, recombinant expression of His-tagged enzyme in Pichia pastoris strain GS115, quantitative real-time PCR expression analysis and isozyme expression patterns; CDA7 isozyme DNA and amino acid sequence determination and analysis, sequence comparisons and phylogenetic analysis, recombinant expression of His-tagged enzyme in Pichia pastoris strain GS115, quantitative real-time PCR expression analysis and isozyme expression patterns; CDA8 isozyme DNA and amino acid sequence determination and analysis, sequence comparisons and phylogenetic analysis, recombinant expression of His-tagged enzyme in Pichia pastoris strain GS115, quantitative real-time PCR expression analysis and isozyme expression patterns
Purification: recombinant His-tagged isozyme BmCDA6 from Pichia pastoris strain GS115 by ammonium sulfate fractionation, desalting gel filtration, and nickel affinity chromatography; recombinant His-tagged isozyme BmCDA7 from Pichia pastoris strain GS115 by ammonium sulfate fractionation, desalting gel filtration, and nickel affinity chromatography; recombinant His-tagged isozyme BmCDA8 from Pichia pastoris strain GS115 by ammonium sulfate fractionation, desalting gel filtration, and nickel affinity chromatography
Names used: BmCDA6; BmCDA7; BmCDA8; CDA; midgut chitin deacetylase; NodB homology domain-containing protein (UniProt)

Han, G.; Li, X.; Zhang, T.; Zhu, X.; Li, J. Cloning and tissue-specific expression of a chitin deacetylase gene from Helicoverpa armigera (Lepidoptera Noctuidae) and its response to Bacillus thuringiensis (2015), J. Insect Sci., 15, 95 .
Organisms: Helicoverpa armigera
Protein: A0A0A7R7B5
Natural substrates and products: chitin + H2O -> chitosan + acetate
Metals and ions: Ca2+ (required)
Function: evolution (evolutionary relationships, phylogenetic analysis); physiological function (chitin deacetylase converts chitin into chitosan, the N-deacetylated form of chitin, which influences the mechanical and permeability properties of structures such as the cuticle and peritrophic matrices)
Expression: down-regulated (feeding of Bacillus thuringiensis (Bt) diet changes the expression level of isozymes Hacda1, Hacda2, Hacda5a, and Hacda5b significantly and differentially in the third-instar larvae. Hacda2 is suppressed constantly postfeeding on Bt diet)
Source tissue: fat body (highest expression level); foregut (fifth-instar larvae); hindgut (fifth-instar larvae); integument (fifth-instar larvae); larva (fifth-instar larvae); malpighian tubule (fifth-instar larvae); midgut (fifth-instar larvae); comparion of CDA isozymes expression in different larvae
Subunits: the enzyme contains a signal peptide, a chitin-binding domain, a low-density lipoprotein receptor class A domain, and a polysaccharide deacetylase-like catalytic domain
Cloning: gene Hacda2, DNA and amino acid sequence determination and analysis, phylogenetic analysis, quantitative real-time PCR expression analysis
Names used: CDA; CDA2; chitin deacetylase 1 (UniProt); Hacda2

Zhu, X.Y.; Zhao, Y.; Zhang, H.D.; Wang, W.X.; Cong, H.H.; Yin, H. Characterization of the specific mode of action of a chitin deacetylase and separation of the partially acetylated chitosan oligosaccharides (2019), Mar. Drugs, 17, 74 .
Organisms: Saccharomyces cerevisiae, Saccharomyces cerevisiae ATCC 204508
Protein: CDA2 (Q06703) [Saccharomyces cerevisiae, Saccharomyces cerevisiae ATCC 204508]
Natural substrates and products: acetylated chitosan oligosaccharide + H2O -> ? [Saccharomyces cerevisiae, Saccharomyces cerevisiae ATCC 204508]
Substrates and products: acetylated chitosan oligosaccharide + H2O -> ? (analysis of deacetylation pattern of ScCDA2, MALDI-TOF-MS analysis, overview. ScCDA2 shows highest activity on colloidal chitin, followed by alpha-chitin, and then beta-chitin) [Saccharomyces cerevisiae, Saccharomyces cerevisiae ATCC 204508]; chitin + H2O -> ? (chitin oligomers are deacetylated with recombinant ScCDA2 to form partially acetylated chitosan oligosaccharides) [Saccharomyces cerevisiae, Saccharomyces cerevisiae ATCC 204508]; ScCDA2 can hydrolyze N-acetamido groups rather than the reducing ends of chitin oligosaccharides, producing fully defined chitosan oligosaccharides by a multiple attack mode of action. Furthermore, ScCDA2 is able to remove about 8% and 20% of the acetyl groups from crystalline chitin and colloidal chitin. Partially acetylated chitosan oligosaccharides (COS) consist of N-acetylglucosamine (GlcNAc) and glucosamine (GlcN) residues. Enzyme ScCDA2 produces COS with specific acetylation patterns of DAAA, ADAA, AADA, DDAA, DADA, ADDA and DDDA, respectively. ScCDA2 does not deacetylate the GlcNAc unit that is closest to the reducing end of the oligomer furthermore ScCDA2 has a multiple-attack deacetylation mechanism on chitin oligosaccharides. ScCDA2 also exhibits about 8% and 20% deacetylation activity on crystalline chitin and colloid chitin, respectively. ScCDA2 has a multiple-attack deacetylation mechanism on chitin oligosaccharides [Saccharomyces cerevisiae, Saccharomyces cerevisiae ATCC 204508]
Metals and ions: Ca2+ (activates) [Saccharomyces cerevisiae]; Co2+ (activates) [Saccharomyces cerevisiae]; Zn2+ (activates, zinc-binding triad consists of residues Asp103, His149, and His153) [Saccharomyces cerevisiae]
Function: evolution (CDA belongs to the carbohydrate esterase family 4 (CE4) according to the classification of the CAZY database) [Saccharomyces cerevisiae]; ScCDA2 has a multiple-attack deacetylation mechanism on chitin oligosaccharides, acetylation patterns, overview. Active site residues are Asp102 and His250. Homology modeling and substrate binding specificity of ScCDA2 using crystal structures (PDB ID: 5LFZ, 2CC0 and 2C1G) as templates. The docking results show that chitin lies in the substrate-binding pocket which is surrounded by six loops, His250, Asp102, Asp103, His149 and His153. Asp103, His149 and His153 form a coordinate bond with Zn2+, and the metal ion serves as a Lewis acid to assist the water affinity attack on the carbon atom on the amide bond. The adjacent His250 and Asp102 play a catalytic role through protonation, and the common action of these amino acids leads to the cleaving of the acetyl group [Saccharomyces cerevisiae]
Post-translational modification: glycoprotein (N-glycosylation post-translational modifications in ScCDA2 positions Asn181, Asn199, and Asn203) [Saccharomyces cerevisiae]
Subunits: the secondary structure consists of a conserved (alpha/beta)8 folded barrel structure and six loops. Structure comparisons, overview [Saccharomyces cerevisiae]
pH optimum: 8 (assay at) [Saccharomyces cerevisiae]
Temperature optimum: 37 °C (assay at) [Saccharomyces cerevisiae]
Cloning: gene CDA2, sequence comparisons, recombinant expression of His-tagged enzyme in Pichia pastoris strain X-33, the enzyme is secreted [Saccharomyces cerevisiae]
Purification: recombinant extracellular His-tagged enzyme from Pichia pastoris strain X-33 culture medium by ultrafiltration, nickel affinity chromatography [Saccharomyces cerevisiae]
Names used: N-acetylglucosamine deacetylase [Saccharomyces cerevisiae]; ScCDA2 [Saccharomyces cerevisiae]

Narayanan, K.; Parameswaran, B.; Pandey, A. Production of chitin deacetylase by Aspergillus flavus in submerged conditions (2016), Prep. Biochem. Biotechnol., 46, 501-508 .
Organisms: Aspergillus flavus, Aspergillus flavus P6B2
Protein: A0A3M7JTD4 (isolated from environmental samples collected from coastal regions of South Kerala, India) [Aspergillus flavus, Aspergillus flavus P6B2]
Natural substrates and products: acetylated chitin polymer + H2O -> ? [Aspergillus flavus, Aspergillus flavus P6B2]; acetylated chitosan polymer + H2O -> ? [Aspergillus flavus, Aspergillus flavus P6B2]
Substrates and products: colloidal chitin + H2O -> ? [Aspergillus flavus, Aspergillus flavus P6B2]; CDA catalyzes the deacetylation of monomeric acetyl glucosamine residues of chitin by multiple attack mechanism [Aspergillus flavus, Aspergillus flavus P6B2]
Metals and ions: Mg2+ (activates) [Aspergillus flavus]
Inhibitors (-): total inhibition of CDA production when Ag2+, Co2+, Hg2+, Mn2+ and Ni2+ are added to the medium even at 5 mM concentration [Aspergillus flavus]
Function: physiological function (the CDA enzyme plays a significant role only during the growth phase of the fungus) [Aspergillus flavus]
Expression: down-regulated (total inhibition of CDA production when Ag2+, Co2+, Hg2+, Mn2+ and Ni2+ are added to the medium even at 5 mM concentration, Cu2+ leads to decreased enzyme production in submerged culture) [Aspergillus flavus]; up-regulated (non-ionic surfactants like Tween 40, Tween 60 and Tween 80 increase CDA production, Ca2+ also leads to increased enzyme production in submerged culture) [Aspergillus flavus]
Localisation: extracellular [Aspergillus flavus]; CDA in fungi are divided broadly into two subgroups: intracellular CDA and extracellular CDA. Intracellular CDA is secreted into the periplasm while extracellular chitin deacetylase is secreted into the external medium [Aspergillus flavus]
Source tissue: cell suspension culture (optimization of CDA production method and parameters, detailed overview. Total inhibition of CDA production when Ag2+, Co2+, Hg2+, Mn2+ and Ni2+ are added to the medium even at 5 mM concentration) [Aspergillus flavus]
pH optimum: 6.5 (assay at) [Aspergillus flavus]
Temperature optimum: 50 °C (assay at) [Aspergillus flavus]
Cloning: DNA and amino acid sequence determination and analysis, sequence comparisons and phylogenetic analysis [Aspergillus flavus]
Application: synthesis (chitosan produced by the enzymatic method offers the possibility of a controlled, non-degradable deacetylation process that results in a more regular pattern of deacetylation) [Aspergillus flavus]
Names used: CDA [Aspergillus flavus]

Zhao, P.; Zhang, X.; Liu, X.; Zhao, X.; Yu, R.; Dong, W.; Ma, E.; Zhang, J.; Zhang, M. Eukaryotic expression, affinity purification and enzyme activity of chitin deacetylase in Locusta migratoria (2017), Sci. Agric. Sin., 50, 1057-1066 .
Organisms: Locusta migratoria
Protein: A0A2R2PTF2, A0A2R2PTF4, A0A2R2PTG7
Specific activity: purified reombinant isozyme CDA1, 0.268 U/microliter; purified reombinant isozyme CDA2a, 0.354 U/microliter; purified reombinant isozyme CDA2b, 0.228 U/microliter
Subunits: the enzyme contains four structural domains: a signal peptide, a chitin-binding peritrophin-A domain, a low-density lipoprotein receptor class A (LDLa) domain, and a catalytic domain
Cloning: gene cda1, recombinant expression of His-tagged enzyme in Spodoptera frugiperda Sf9 cells via transfection with the baculovirus method; gene cda2a, recombinant expression of His-tagged enzyme in Spodoptera frugiperda Sf9 cells via transfection with the baculovirus method; gene cda2b, recombinant expression of His-tagged enzyme in Spodoptera frugiperda Sf9 cells via transfection with the baculovirus method
Purification: recombinant His-tagged enzyme from Spodoptera frugiperda Sf9 cells by nickel affinity and anion exchange chromatography
Application: drug development (the isozyme might be a good drug target)
Names used: CDA1; cda2aa; cda2b; chitin deacetylase 1; chitin deacetylase 2; LmCDA1; LmCDA2a; LmCDA2b

Yu, R.; Ding, G.; Liu, W.; Zhang, M.; Zhao, X.; Han, P.; Ma, E.; Zhang, J. Molecular characterization and biological function of chitin deacetylase genes in Locusta migratoria (2017), Sci. Agric. Sin., 50, 2498-2507 .
Organisms: Locusta migratoria
Protein: A0A509ZI24
Function: evolution (sequence comparisons to CDAs from Tribolium castaneum, Bombyx mori, Drosophila melanogaster, Anopheles gambiae, Oxya chinensis, and Choristoneura funiferana); malfunction (analysis of LmCDA5a knockout mutant phenotype, overview. Silencing of LmCDA5a does not affect the chitin content and organization); malfunction (analysis of LmCDA5a knockout mutant phenotype, overview. Silencing of LmCDA5b does not affect the chitin content and organization); malfunction (silencing of LmCDA4 does not affect the chitin content and organization); metabolism (CDA is a key enzyme involved in the chitin metabolism); physiological function (the enzyme is involved in the molting process of Locusta migratoria); physiological function (the enzyme is invovled in the molting process of Locusta migratoria)
Source tissue: fat body (high expression level); foregut (high expression level); hindgut (high expression level); integument (5th instar nymph, high expression level especially at the first and second days)
Variants: enzyme knockdown by RNAi
Subunits: the enzyme contains a signal peptide, a chitin-binding domain, and a chitin deacetylase catalytic domain
Cloning: gene cda4, DNA and amino acid sequence determination and analysis, sequence comparisons and phylogenetic analysis and tree, quantitative RT-PCR expression analysis; gene cda5a, two splicing variants of LmCDA5, DNA and amino acid sequence determination and analysis, sequence comparisons and phylogenetic analysis and tree, quantitative RT-PCR expression analysis; gene cda5b, two splicing variants of LmCDA5, DNA and amino acid sequence determination and analysis, sequence comparisons and phylogenetic analysis and tree, quantitative RT-PCR expression analysis
Names used: cda4; cda5a; cda5b; chitin deacetylase 4; chitin deacetylase 5A; chitin deacetylase 5B; LmCDA4; LmCDA5a; LmCDA5b

Cord-Landwehr, S.; Melcher, R.L.; Kolkenbrock, S.; Moerschbacher, B.M. A chitin deacetylase from the endophytic fungus Pestalotiopsis sp. efficiently inactivates the elicitor activity of chitin oligomers in rice cells (2016), Sci. Rep., 6, 38018 .
Organisms: Pestalotiopsis sp.
Protein: CDA (A0A1L3THR9)
Substrates and products: acetylated chitosan polymer + H2O -> ? (increasing activity with increasing chain length); alpha-chitin + H2O -> ?; beta-chitin + H2O -> ?; chitin hexamer + H2O -> ?; chitosan hexamer + H2O -> ?; colloidal chitin + H2O -> ? (high activity); PesCDA modifies chitin oligomers, the products are partially deacetylated chitosan oligomers with a specific acetylation pattern: GlcNAc-GlcNAc-(GlcN)n-GlcNAc (n > 1). Substrate specificity with activity against chitosan polymers that have degrees of acetylation of 10-60% as well as against colloidal chitin, alpha-chitin and beta-chitin, overview
Metals and ions: Ca2+; Mg2+; Zn2+
Inhibitors (-): ammonium acetate (20% inhibition at 100 mM); EDTA; Fe2+ (causes almost complete inactivation); Mn2+ (50% inhibition)
Function: metabolism (model for plant cell recognition of fungi containing chitin in their cell walls and hypothetical fungal strategy to overcome recognition by the plant immune system. Chitin in the fungal cell wall, consisting of N-acetyl-D-glucosamine units, is degraded by plant chitinases); physiological function (in fungi, the key enzymes that convert chitin to chitosan are chitin deacetylases (CDA). Chitin deacetylase from the endophytic fungus Pestalotiopsis sp. efficiently inactivates the elicitor activity of chitin oligomers in rice cells. A bioactivity assay where suspension-cultured rice cells are incubated with the PesCDA products (processed chitin hexamers), chitosan oligomer products no longer elicit the plant immune system, unlike the substrate hexamers. The endophytic enzyme can prevent the endophyte from being recognized by the plant immune system)
Localisation: extracellular
Source tissue: propagation in suspension-cultured rice cells
Subunits: domain architecture of the chitin deacetylase PesCDA from Pestalotiopsis sp.. The enzyme contains an N-terminal putative signal peptide (SP), a polysaccharide deacetylase domain (PDD), and a C-terminal carbohydrate binding module representing motif family 18 (CBM18)
pH optimum: 8
Temperature optimum: 55 °C
Names used: CDA; PesCDA

Liu, Z.; Gay, L.M.; Tuveng, T.R.; Agger, J.W.; Westereng, B.; Mathiesen, G.; Horn, S.J.; Vaaje-Kolstad, G.; van Aalten, D.M.F.; Eijsink, V.G.H. Structure and function of a broad-specificity chitin deacetylase from Aspergillus nidulans FGSC A4 (2017), Sci. Rep., 7, 1746 .
Organisms: Aspergillus nidulans, Aspergillus nidulans ATCC 38163, Aspergillus nidulans CBS 112.46, Aspergillus nidulans FGSC A4, Aspergillus nidulans M139, Aspergillus nidulans NRRL 194
Protein: cda (A0A1U8QU02) (i.e. Aspergillus nidulans strain FGSC A4) [Aspergillus nidulans, Aspergillus nidulans ATCC 38163, Aspergillus nidulans CBS 112.46, Aspergillus nidulans FGSC A4, Aspergillus nidulans M139, Aspergillus nidulans NRRL 194]
Natural substrates and products: chitin + H2O -> ? [Aspergillus nidulans, Aspergillus nidulans ATCC 38163, Aspergillus nidulans CBS 112.46, Aspergillus nidulans FGSC A4, Aspergillus nidulans M139, Aspergillus nidulans NRRL 194]
Substrates and products: acetylated chitosan + H2O -> ? [Aspergillus nidulans, Aspergillus nidulans ATCC 38163, Aspergillus nidulans CBS 112.46, Aspergillus nidulans FGSC A4, Aspergillus nidulans M139, Aspergillus nidulans NRRL 194]; acetylated glucoronoxylan + H2O -> ? [Aspergillus nidulans, Aspergillus nidulans ATCC 38163, Aspergillus nidulans CBS 112.46, Aspergillus nidulans FGSC A4, Aspergillus nidulans M139, Aspergillus nidulans NRRL 194]; acetylated xylan + H2O -> ? (the dominating products are fully deacetylated xylooligosaccharides) [Aspergillus nidulans, Aspergillus nidulans ATCC 38163, Aspergillus nidulans CBS 112.46, Aspergillus nidulans FGSC A4, Aspergillus nidulans M139, Aspergillus nidulans NRRL 194]; hexa-N-acetyl-chitohexaose + H2O -> chitohexaose + 6 acetate [Aspergillus nidulans]; enzyme AnCDA acts on chito-oligomers, crystalline chitin, chitosan, and cetylxylan, but not on peptidoglycan. AnCDA catalyses mono-deacetylation of (GlcNAc)2 and full deacetylation of (GlcNAc)3-6 in a non-processive manner. Deacetylation of the reducing end sugar is much slower than deacetylation of the other sugars in chito-oligomers. AnCDA shows no activity on peptidoglycan, but the enzyme is active on oligomeric acetylxylan and acetylated glucuronoxylan, as well as on chitosan with an initial fraction of acetylated residues. AnCDA is active on insoluble chitin. Substrate specificity and MALDI-ToF-mass spectrometric product analysis, overview [Aspergillus nidulans, Aspergillus nidulans ATCC 38163, Aspergillus nidulans CBS 112.46, Aspergillus nidulans FGSC A4, Aspergillus nidulans M139, Aspergillus nidulans NRRL 194]; penta-N-acetyl-chitopentaose + H2O -> chitopentaose + 5 acetate [Aspergillus nidulans]
Metals and ions: Co2+ (activates, most effective bivalent metal ion) [Aspergillus nidulans]; metal ion bound to the His-His-Asp triad [Aspergillus nidulans]
KM: steady-state kinetics [Aspergillus nidulans]; 0.072 mM for penta-N-acetyl-chitopentaose (pH 8.0, 50°C, recombinant enzyme) [Aspergillus nidulans]
kcat: 1.4 s-1 for penta-N-acetyl-chitopentaose (pH 8.0, 50°C, recombinant enzyme) [Aspergillus nidulans]
Function: evolution (chitin deacetylases belong to the family 4 of carbohydrate esterases (CE4)) [Aspergillus nidulans]; His-His-Asp catalytic triad [Aspergillus nidulans]
Subunits: three-dimensional and secondary structure analysis [Aspergillus nidulans]
pH optimum: 8 (recombinant enzyme) [Aspergillus nidulans]
Temperature optimum: 50 °C (broad optimum, recombinant enzyme) [Aspergillus nidulans]
pH stability: 6-10 (purified recombinant enzyme, 37°C, 60 min, stable) [Aspergillus nidulans]
Thermal stability: 30-60 °C (purified recombinant enzyme, pH 8.0, 60 min, stable) [Aspergillus nidulans]
Crystal structure: purified recombinant AnCDA, X-ray difraction structure determiantion analysis at 2.0 A resolution [Aspergillus nidulans]
Cloning: gene ANIA_09380, DNA and amino acid sequence determination and analysis, sequence comparisons, recombinant expression of N-terminally His-tagged enzyme in Escherichia coli strain BL21 [Aspergillus nidulans]
Purification: recombinant N-terminally His-tagged enzyme from Escherichia coli strain BL21 by nickel affinity chromatography to homogeneity [Aspergillus nidulans]
Names used: AN9380.2 [Aspergillus nidulans]; AnCDA [Aspergillus nidulans]; ANIA_09380 [Aspergillus nidulans]; NodB homology domain-containing protein (UniProt) [Aspergillus nidulans]

Aranda-Martinez, A.; Grifoll-Romero, L.; Aragunde, H.; Sancho-Vaello, E.; Biarnes, X.; Lopez-Llorca, L.V.; Planas, A. Expression and specificity of a chitin deacetylase from the nematophagous fungus Pochonia chlamydosporia potentially involved in pathogenicity (2018), Sci. Rep., 8, 2170 .
Organisms: Pochonia chlamydosporia, Pochonia chlamydosporia 123
Substrates and products: acetylated chitosan oligosaccharide + H2O -> ? (the recombinant isolated catalytic domain displays deacetylase activity on chitooligosaccharides with a degree of polymerization (DP) larger than 3, generating mono- and di-deacetylated products with a pattern different from those of closely related fungal CDAs. On a DP5 substrate, PcCDA gave a single mono-deacetylated product in the penultimate position from the non-reducing end (ADAAA) which is then transformed into a di-deacetylated product (ADDAA). Structure-function relationships with regard to specificity and pattern of deacetylation) [Pochonia chlamydosporia, Pochonia chlamydosporia 123]
Metals and ions: Zn2+ (zinc coordination analysis) [Pochonia chlamydosporia]
Function: evolution (chitin deacetylases belong to family 4 of carbohydrate esterases. All CE4 enzymes share the NodB homologous domain, with a distorted (beta/alpha)8 barrel structure17 that contains the catalytic active site) [Pochonia chlamydosporia]; the extracellular CE4 deacetylase has two CBM18 chitin binding modules, molecular modelling of the PcCDA catalytic domain and ligand docking using 2IW0 and 2Y8U as templates, overview. Structure-function relationships with regard to specificity and pattern of deacetylation. The catalytic domain (CE4 domain, residues 107 to 303) is flanked by two (N- and C-terminal) CBM18 modules (residues 30 to 74 and 360 to 441, respectively). These family 18 carbohydrate binding modules are typically involved in chitin binding. PcCDA full-length protein includes 25 cysteine residues, of which only two are located in the CE4 catalytic domain [Pochonia chlamydosporia]; physiological function (the enzyme might have a role in pathogenicity) [Pochonia chlamydosporia]
Localisation: extracellular [Pochonia chlamydosporia]
Post-translational modification: glycoprotein (the enzyme exhibits one potential N-linked glycosylation site and six potential O-glycosylation sites) [Pochonia chlamydosporia]
Subunits: x * 48700, about, sequence calculation, x * 26800, recombinant Strep-tagged catalytic domain, SDS-PAGE [Pochonia chlamydosporia]
pH optimum: 8 (assay at) [Pochonia chlamydosporia]
Temperature optimum: 37 °C (assay at) [Pochonia chlamydosporia]
pI: 7.7 (sequence calculation) [Pochonia chlamydosporia]
Cloning: gene pc_2566, sequence comparisons and phylogenetic tree, functional recombinant expression of C-terminally StrepII-tagged CDA catalytic domain in Escherichia coli strain BL21(DE3) in inclusion bodies [Pochonia chlamydosporia]
Purification: functional recombinant solubilized and refolded C-terminally Strep-tagged CDA catalytic domain expressed in Escherichia coli strain BL21(DE3) by affinity chromatography, dialysis, and ultrafiltration [Pochonia chlamydosporia]
Renaturation: recombinant Strep-tagged CDA catalytic domain from Escherichia coli strain BL21(DE3) inclusion bodies by solubilization in 7 M urea [Pochonia chlamydosporia]
Names used: CDA [Pochonia chlamydosporia]; CE4 deacetylase [Pochonia chlamydosporia]; PcCDA [Pochonia chlamydosporia]; pc_2566 [Pochonia chlamydosporia]